A biochemical reaction

## Equation
GDP + H2O <=> GMP + Orthophosphate

## Compounds
  H2O (C00001, H2O)
  Orthophosphate (C00009, H3PO4)
  GDP (C00035, C10H15N5O11P2)
  GMP (C00144, C10H14N5O8P)

## Substrate-product pairs
  GDP / GMP (RC00002)

## Pathways
  Purine metabolism (map00230)
  Metabolic pathways (map01100)
  Nucleotide metabolism (map01232)

Name of this reaction: GDP phosphohydrolase
KEGG reaction R00328

## Enzymes
  guanosine-diphosphatase (EC 3.6.1.42)
  apyrase (EC 3.6.1.5)
  nucleoside diphosphate phosphatase (EC 3.6.1.6)

## Orthologs
  apyrase (ENTPD1_3_8, CD39, K01510): human ENTPD8, ENTPD1, ENTPD3; Arabidopsis AT1G14230, AT1G14240, AT1G14250, AT2G02970
  ectonucleoside triphosphate diphosphohydrolase 5/6 (ENTPD5_6, K01511): human ENTPD6, ENTPD5
  soluble calcium-activated nucleotidase 1 (CANT1, K12304): human CANT1
  ectonucleoside triphosphate diphosphohydrolase 4 (ENTPD4, LALP70, K12305): human ENTPD4
  apyrase (APY, K14641): Arabidopsis APY1, APY2
  Golgi apyrase (YND1, K14642): budding yeast YND1

## Cross-references
  RHEA: 22159
